Reaction catalysed:
- hydroxymethylbilane = uroporphyrinogen III + H2O
Rhea reactions: hydroxymethylbilane = uroporphyrinogen III + H2O (RHEA:18965)
Pathways recorded on its proteins:
- Porphyrin-containing compound metabolism; protoporphyrin-IX biosynthesis; coproporphyrinogen-III from 5-aminolevulinate (17)
- Porphyrin-containing compound metabolism; chlorophyll biosynthesis (1)
- Cofactor biosynthesis; adenosylcobalamin biosynthesis; precorrin-2 from uroporphyrinogen III (1)
- Porphyrin-containing compound metabolism; siroheme biosynthesis; precorrin-2 from uroporphyrinogen III (1)

Swiss-Prot proteins (18 in 18 organisms):
- Arabidopsis thaliana (Mouse-ear cress): UROS (O48721)
- Archaeoglobus fulgidus (strain ATCC 49558 / DSM 4304 / JCM 9628 / NBRC 100126 / VC-16): AF_0116 (O30120)
- Bacillus subtilis (strain 168): hemD (P21248)
- Chlorobaculum parvum (strain DSM 263 / NCIMB 8327) (Chlorobium vibrioforme subsp. thiosulfatophilum): hemD (Q59335)
- Chlorobaculum tepidum (strain ATCC 49652 / DSM 12025 / NBRC 103806 / TLS) (Chlorobium tepidum): hemD (Q8KCJ3)
- Escherichia coli (strain K12): hemD (P09126)
- Homo sapiens (Human): UROS (P10746)
- Methanocaldococcus jannaschii (strain ATCC 43067 / DSM 2661 / JAL-1 / JCM 10045 / NBRC 100440) (Methanococcus jannaschii): hemD (Q58401)
- Methanothermobacter thermautotrophicus (strain ATCC 29096 / DSM 1053 / JCM 10044 / NBRC 100330 / Delta H) (Methanobacterium thermoautotrophicum): hemD (O26268)
- Mus musculus (Mouse): Uros (P51163)
- Oryza sativa subsp. japonica (Rice): UROS (Q10QR9)
- Proteus mirabilis: hemD (Q59683)
- Pseudomonas aeruginosa (strain ATCC 15692 / DSM 22644 / CIP 104116 / JCM 14847 / LMG 12228 / 1C / PRS 101 / PAO1): hemD (P48246)
- Ruminiclostridium josui (Clostridium josui): hemD (Q59294)
- Saccharomyces cerevisiae (strain ATCC 204508 / S288c) (Baker's yeast): HEM4 (P06174)
- Salmonella typhimurium (strain LT2 / SGSC1412 / ATCC 700720): hemD (Q9L6Q3)
- Schizosaccharomyces pombe (strain 972 / ATCC 24843) (Fission yeast): ups1 (P87214)
- Synechococcus elongatus (strain ATCC 33912 / PCC 7942 / FACHB-805) (Anacystis nidulans R2): hemD (P42452)

This is EC 4.2.1.75, uroporphyrinogen-III synthase.
Other names: hydroxymethylbilane hydro-lyase (cyclizing); uroporphyrinogen-III cosynthase; uroporphyrinogen-III cosynthetase
Class: Lyases (EC 4.-.-.-) > Carbon-oxygen lyases (EC 4.2.-.-) > Hydro-lyases (EC 4.2.1.-)
Comments:
- In the presence of EC 2.5.1.61, forms uroporphyrinogen III from porphobilinogen.
